Organism: Pseudomonas aeruginosa PAO1
Location: Cytoplasmic
General function: double-strand break repair, DNA metabolic process, cellular response to ionizing radiation, SOS response, double-strand break repair via homologous recombination, DNA repair, DNA recombination
Specific function: ATP binding

Reactions
DEOXYNUCLEOTIDESM + ATP + Deoxynucleotides => AMP + diphosphate + Deoxynucleotides

Gene Ontology
Function: ATP binding
Process: double-strand break repair; DNA metabolic process; cellular response to ionizing radiation; SOS response; double-strand break repair via homologous recombination; DNA repair; DNA recombination

Protein: DNA repair protein RecN recombination protein N (recN, PA4763)